Increase, Reactive oxygen species leads to Apoptosis
Key event relationship 2966, AOP-Wiki
Upstream event: Increase, Reactive oxygen species
Downstream event: Apoptosis

Taxa (evidence): Rattus norvegicus (moderate)
Sex: Unspecific (moderate)

Part of:
- Activation of MEK-ERK1/2 leads to deficits in learning and cognition via ROS and apoptosis (AOP 500)
- Co-exposure to microplastics and cadmium leading to progression from NAFLD to liver tumorigenesis (AOP 638)

Description:
ROS generation in normal cells, including neurons, occurs within homeostatic control. When ROS levels exceed the antioxidant capacity of a cell, a deleterious condition known as oxidative stress occurs (Klein and Ackerman 2003). Unchecked, excessive ROS can lead to the destruction of cellular components including lipids, protein, and DNA, and ultimately cell death via apoptosis or necrosis (Kannan and Jain 2000).

Evidence collection:
This KER was identified as part of an Environmental Protection Agency effort to represent putative AOPs from peer-reviewed literature which were heretofore unrepresented in the AOP-Wiki. The KER is referenced in publications which were cited in the originating work for the putative AOP "Activation of MEK-ERK1/2 leads to deficits in learning and cognition via ROS and apoptosis", Katherine von Stackelberg & Elizabeth Guzy & Tian Chu & Birgit Claus Henn, 2015. Exposure to Mixtures of Metals and Neurodevelopmental Outcomes: A Multidisciplinary Review Using an Adverse Outcome Pathway Framework, Risk Analysis, John Wiley & Sons, vol. 35(6), pages 971-1016, June.
This evidence was assembled from a literature search relying on standard search engines such as PubMed, Web of Science, Google Scholar, Environmental Index, Scopus, Toxline, and Toxnet and the search strategy included terms related to metal mixtures, individual metals (e.g., arsenic, lead, manganese, and cadmium), neurodevelopmental health outcomes, and associated Medical Subject Headings (MeSH) terms.

Biological plausibility:
Reactive oxygen species (ROS) can be derived from exogenous sources or produced in vivo; these include the superoxide anion (O2•−), the hydroxyl radical (•OH), and hydrogen peroxide (H 2O2). ROS at low levels participate in cell signaling while higher ROS concentrations are deleterious due to the oxidation of proteins, lipids, and DNA. Additionally, persistent ROS production compromises the cellular antioxidant defense systems and results in oxidative stress and apoptosis (337). ROS can initiate apoptosis via the mitochondrial and death receptor pathways. In the former, ROS have been shown to induce loss of the ΔΨm, release of mitochondrial pro-apoptotic proteins, and activation of caspase 3 (49).
ROS signaling has been shown to mediate cytokine-induced apoptosis (Okouchi et al., 2007). TNFα is a pro-inflammatory cytokine produced by macrophages and is the most studied cytokine in apoptosis and the pathophysiology of various diseases, including neurodegenerative disorders (Jackson et al., 1999). Mechanistically, the binding of TNFα to its receptor activates the NF-κB and JNK signaling pathways believed to be mediated by ROS (Okouchi et al., 2007). A role for ROS has also been implicated in death receptor-mediated apoptosis induced by apoptosis signal-regulating kinase 1 (ASK1), an ubquitiously expressed MAP kinase kinase kinase (MAPKKK), that activates JNK and p38 MAP kinase pathways (Okouchi et al., 2007).

Empirical evidence:
Free radical scavenger or antioxidant N-acetyl-L-cysteine, a thiol-containing compound, has been shown to directly reduce the levels of ROS (Aruoma et al., 1989; Kim and Sharma 2004; Poliandri et al., 2003). To confirm that Cd-induced neuronal apoptosis is indeed due to its induction of ROS generation, PC12 and SH-SY5Y cells were pretreated with NAC (5mM) for 1h, and then exposed to Cd (10 and 20μM) for 24h (Long et al., 2008). Chen et al. (2008) found that NAC dramatically blocked Cd-induced ROS generation in PC12 cells and SH-SY5Y cells. In addition, to further quantify the protective effect of NAC on Cd-induced apoptosis via blockage of ROS in a larger cell population, they performed annexin-V-FITC and propidium iodide staining followed by flow cytometry. They found NAC alone did not affect cell viability. However, it significantly blocked Cd-induced apoptosis.
Asit Rai et al. 2010 found that a metal mixture of arsenic, cadmium, and lead triggered ROS generation, reaching its peak after 1 hour of treatment. They next investigated whether ERK1/2, JNK1/2, [Ca2+]i and ROS signaling resulted in apoptosis by reating the MM-treated astrocytes with α-tocopherol (200 μg/ml), PD98059 (10μM), BAPTA-AM (5μM), or SP600125 (10μM). They all suppressed apoptosis suggesting that activation of ERK1/2 and JNK1/2, followed by increased [Ca2+]i and ROS generation, resulted in apoptosis in the MM-treated astrocytes.
When astrocytes were exposed to H2O2 for 30 min and then incubated without H2O2 for 1–5 days, cell toxicity including apoptosis was observed (Kazuhiro et al., 2004). Furthermore, the reperfusion injury induced by Ca2+ depletion or H2O2 exposure was exacerbated by the catalase inhibitor, 3-amino-1,2,4-triazole, and the GSH synthesis inhibitors, l-buthionine-S,R-sulfoximine and xanthine, while the injury was blocked by GSH, catalase and the iron chelators, 1,10-phenanthroline and deferoxamine (Takuma et al., 1999). These findings indicate that Ca2+ reperfusion-induced apoptosis is mediated by ROS production, especially by hydroxyl radical formation (Kazuhiro et al., 2004).
Exposure of cells to 5 µM iAs significantly triggered the expression of ER stress-related molecules, including: the proteins and mRNAs expression of GRP 78, CHOP, XBP-1 in a time-dependent manner (for 6–24 h) as well as the degradation of full-length (55 kDa) caspase-12 (downstream ER stress molecule). However, GRP 94 was not affected by iAs treatment. These effects of iAs-induced ER stress protein responses could be reversed by pre-treatment with NAC. Furthermore, transfection of Neuro-2a cells with GRP 78- and CHOP-specific si-RNA, respectively, markedly reduced the protein expression levels of GRP 78 and CHOP in the cells treated with iAs and significantly attenuate the iAs-induced caspase-3, -7, and -12 activations. These results indicate that oxidative stress-mediated ER stress activation pathway is also involved in iAs-induced neuronal cell apoptosis (Tien-Hui, et al. 2014).
Recent studies have shown that ROS generation induced by toxic metals (including arsenic) causes neuronal apoptosis, which is closely associated with the progression of neurodegenerative diseases (Bharathi and Jagannathan 2006; Flora et al., 2009; Gharibzadeh 2008).
Okouchi et. al. (2007) found that peroxide-induced apoptosis in undifferentiated PC12 cells was mediated by an early loss of the cellular glutathione–glutathione disulfide (GSH/GSSG) redox balance that preceded an increase in Bax expression, mitochondrial-to-cytosol cytochrome c translocation, and activation of caspase 3 (Pias and Aw 2002; Pias and Aw 2002; Pias et al., 2003). Apoptosis was ameliorated by the overexpression of mitochondrial superoxide dismutase, MnSOD (SOD2), and by pretreatment of cells with the antioxidant, N-acetyl cysteine (NAC) (23-25).
As first demonstrated in mouse fibrosarcoma cells, TNFα treatment disrupts mitochondrial electron transport and enhances ROS production (Schulze–Osthoff et al., 1992). Recent studies by Han et al. (2006) showed that modulation of the hepatocyte redox environment by ROS interfered with NF-κB signaling in TNF-induced apoptosis. Notably, cell apoptosis occurred within a certain redox window in which mild redox imbalance inhibited NF-κB activation, but not caspase activity (Okouchi et al., 2007).

Uncertainties and inconsistencies:
ROS and/or oxidative damage can activate gene transcription and transcribed genes may be implicated in either cell survival or cell death (Klein and Ackerman 2003).
The increase in reactive oxygen species at As(III) concentrations of 0.5 mg/l or more may play an apoptogenic role and/or be a consequence of events occurring during apoptosis (Rocha et al. 2011). It is generally reported that ROS cause an increase in [Ca2+]i of various cell types, which might be one of the causes for the C17.2 cells to enter apoptosis (Rocha et al. 2011). According to Hool and Corry (2007), the redox control of Ca2+ transport is due to the fact that ROS can react with the thiol groups of protein that form part of the Ca2+ transporters or channels. Alternatively, mitochondrial matrix Ca2+ overload can lead to enhanced generation of reactive oxygen species, triggering the permeability transition pore, dissipation of transmembrane mithocondrial potential, and cytochrome c release (Brookes et al., 2004). In any case, the fact that treatment with various antioxidants (vitamin E, tocopherol, and quercetin) did not rescue the cells from death by apoptosis indicates that oxidative stress was not the main cause of the observed cell death (Rocha et al. 2011).
Superoxides and lipid peroxidation are increased during apoptosis induced by myriad stimuli (Bredesen 1995). However, generation of ROS may be a relatively late event, occurring after cells have embarked on a process of caspase activation (Green and Reed 1998). In this regard, attempts to study apoptosis under conditions of anoxia have demonstrated that at least some proapoptotic stimuli function in the absence or near absence of oxygen, which implies that ROSs are not the sine qua non of apoptosis (Jacobson and Raff 1995). However, ROSs can be generated under conditions of virtual anaerobiosis (Degli Esposti and McLennan 1998), and thus their role in apoptosis cannot be excluded solely on this basis (Green and Reed 1998).
Okouchi et. al. (2007) found that PC12 apoptosis can be initiated by GSH/GSSG redox imbalance alone independently of ROS generation (Pias et al., 2003), suggesting that a loss of cellular redox homeostasis is downstream of ROS signaling in neuronal cell apoptosis.

References:
A.H. Poliandri, J.P. Cabilla, M.O. Velardez, C.C. Bodo, B.H. Duvilanski Cadmium induces apoptosis in anterior pituitary cells that can be reversed by treatment with antioxidants Toxicol. Appl. Pharmacol., 190 (2003), pp. 17-24
Asit Rai et al., Characterization of Developmental Neurotoxicity of As, Cd, and Pb Mixture: Synergistic Action of Metal Mixture in Glial and Neuronal Functions, Toxicological Sciences, Volume 118, Issue 2, December 2010, Pages 586–601
Bharathi, Ravid R, Jagannathan Rao KS (2006) Role of metals in neuronal apoptosis: challenges associated with neurodegeneration. Curr Alzheimer Res 3:311–326
Bredesen, Dale E. "Neural apoptosis." Annals of neurology 38.6 (1995): 839-851.
Chen, Long, Lei Liu, and Shile Huang. "Cadmium activates the mitogen-activated protein kinase (MAPK) pathway via induction of reactive oxygen species and inhibition of protein phosphatases 2A and 5." Free Radical Biology and Medicine 45.7 (2008): 1035-1044.
Degli Esposti, Mauro, and Holly McLennan. "Mitochondria and cells produce reactive oxygen species in virtual anaerobiosis: relevance to ceramide-induced apoptosis." FEBS letters 430.3 (1998): 338-342.
Flora SJ, Bhatt K, Mehta A (2009) Arsenic moiety in gallium arsenide is responsible for neuronal apoptosis and behavioral alterations in rats. Toxicol Appl Pharmacol 240:236–244
Gharibzadeh S, Hoseini SS (2008) Arsenic exposure may be a risk factor for Alzheimer’s disease. J Neuropsychiatr Clin Neurosci 20:501
Green, Douglas R., and John C. Reed. "Mitochondria and apoptosis." science 281.5381 (1998): 1309-1312.
Han D, Hanawa N, Saberi B, and Kaplowitz N. Hydrogen peroxide and redox modulation sensitize primary mouse hepatocytes to TNF-induced apoptosis. Free Rad Biol Med 41: 627–639, 2006.
J. Kim, R.P. Sharma Calcium-mediated activation of c-Jun NH2-terminal kinase (JNK) and apoptosis in response to cadmium in murine macrophages Toxicol. Sci., 81 (2004), pp. 518-527
Jackson CE, Fisher RE, Hsu AP, Anderson SM, Choi YN, Wang J, Dale JK, Fleisher TA, Middelton LA, Sneller MC, Leonardo MJ, Straus SE, and Puck JM. Autoimmune lymphoproliferative syndrome with defective Fas: genotype influences penetrance. Am J Hum Genet 64: 1002–1014, 1999
Jacobson, Michael D., and Martin C. Raff. "Programmed cell death and Bcl-2 protection in very low oxygen." Nature 374.6525 (1995): 814-816.
K. Takuma, E. Lee, M. Kidawara, K. Mori, Y. Kimura, A. Baba, T. Matsuda Apoptosis in Ca2+ reperfusion injury of cultured astrocytes: roles of reactive oxygen species and NF-κB activation Eur. J. Neurosci., 11 (1999), pp. 4204-4212
Kannan, K, Jain, SK. Oxidative stress and apoptosis. Pathophysiology. 2000. 7:153-163.
Klein, Jeffrey A., and Susan L. Ackerman. "Oxidative stress, cell cycle, and neurodegeneration." The Journal of clinical investigation 111.6 (2003): 785-793.
L.C. Hool, B. Corry Redox control of calcium channels: from mechanisms to therapeutic opportunities Antioxid. Redox Signal, 9 (2007), pp. 409-435
Lu, Tien-Hui, et al. "Arsenic induces reactive oxygen species-caused neuronal cell apoptosis through JNK/ERK-mediated mitochondria-dependent and GRP 78/CHOP-regulated pathways." Toxicology letters 224.1 (2014): 130-140.
O.I. Aruoma, B. Halliwell, B.M. Hoey, J. Butler The antioxidant action of N-acetylcysteine: itS reaction with hydrogen peroxide, hydroxyl radical, superoxide, and hypochlorous acid Free Radic. Biol. Med., 6 (1989), pp. 593-597
Okouchi, Masahiro, et al. "Neuronal apoptosis in neurodegeneration." Antioxidants & redox signaling 9.8 (2007): 1059-1096.
P.S. Brookes, Y. Yoon, J.L. Robotham, M.W. Anders, S.-S. Shen Calcium ATP and ROS: a mitochondrial love-hate triangle Am. J. Physiol. Cell Physiol., 287 (2004), pp. 817-833
Pias EK and Aw TY. Apoptosis in mitotic competent undifferentiated cells is induced by cellular redox imbalance independent of reactive oxygen species production. FASEB J 16:781–790, 2002
Pias EK and Aw TY. Early redox imbalance mediates hydroperoxide-induced apoptosis in mitotic competent undifferentiated PC-12 cells. Cell Death Differ 9: 1007–1016, 2002.
Pias EK, Ekshyyan OY, Rhoads CA, Fuseler J, Harrison L, and Aw TY. Differential effects of superoxide dismutase isoform expression on hydroperoxide-induced apoptosis in PC-12 cells. J Biol Chem 278: 13294–13301, 2003.
Pias EK, Ekshyyan OY, Rhoads CA, Fuseler J, Harrison L, and Aw TY. Differential effects of superoxide dismutase isoform expression on hydroperoxide-induced apoptosis in PC-12 cells. J Biol Chem 278: 13294–13301, 2003
Rocha, R. A., et al. "Arsenic and fluoride induce neural progenitor cell apoptosis." Toxicology letters 203.3 (2011): 237-244.
Schulze–Osthoff K, Bakker AC, Vanhaesebroeck B, Beyaert R, Jacob WA, and Fiers W. Cytotoxic activity of tumor necrosis factor is mediated by early damage of mitochondrial function. J Biol Chem 267: 5317–5323, 1992.
Takuma, Kazuhiro, Akemichi Baba, and Toshio Matsuda. "Astrocyte apoptosis: implications for neuroprotection." Progress in neurobiology 72.2 (2004): 111-127.